2-hydroxy-3-(2-methylidenecyclopropyl)butanedioic acid (cpd25809) in ModelSEED biochemistry

formula C8H8O5, charge -2, mass 186.0; SMILES C=C1CC1C(C(=O)[O-])C(O)C(=O)[O-]; InChIKey HEWAJTLQEJUAGF-UHFFFAOYSA-L

Synonyms: 2-hydroxy-3-carboxy-4,5-cyclopropylhex-5-enoate

MetaCyc CPD-9737

Formed in:
- 2-hydroxy-2-(2-methylidenecyclopropyl)butanedioic acid <=> 2-hydroxy-3-(2-methylidenecyclopropyl)butanedioic acid (rxn25416, EC 5.-.-.-)
Consumed in:
- 2-hydroxy-3-(2-methylidenecyclopropyl)butanedioic acid => 2 H+ + 2-(2-methylidenecyclopropyl)-3-oxobutanedioic acid (rxn25417)
- Acceptor + 2-hydroxy-3-(2-methylidenecyclopropyl)butanedioic acid <=> 2-(2-methylidenecyclopropyl)-3-oxobutanedioic acid + Donor-H2 (rxn43991)